# Glucose-6-phosphate isomerase (gene PGI, UniProt A6L8C4, HMDBP13249); also called GPI, Phosphoglucose isomerase, Phosphohexose isomerase, PGI, PHI

Organism: Parabacteroides distasonis ATCC 8503
EC: 5.3.1.9
Domains: PGI (PF00342)

## Reactions
Glucose 6-phosphate = Fructose 6-phosphate (experimental data)
Glucose 6-phosphate = beta-D-Glucose 6-phosphate (experimental data; R02739)
Glucose 6-phosphate = Beta-D-Fructose 6-phosphate (experimental data; R02740)
beta-D-Glucose 6-phosphate = Beta-D-Fructose 6-phosphate (experimental data; R03321)

## Pathways
Amino sugar and nucleotide sugar metabolism (map00520); Biosynthesis of secondary metabolites (map01110); Carbon metabolism (map01200); gluconeogenesis; glycolysis; Glycolysis / Gluconeogenesis (map00010); Microbial metabolism in diverse environments (map01120); Pentose phosphate pathway (map00030); Starch and sucrose metabolism (map00500)

## Gene Ontology
Biological process: gluconeogenesis; glycolysis
Cellular component: cytoplasm
Molecular function: glucose-6-phosphate isomerase activity

## References
PMID 17579514